Representation of the engineered mating pathway
Coupling of Human Rhodopsin to a Yeast Signaling Pathway Enables Characterization of Mutations Associated with Retinal Disease. Benjamin M. Scott, et al. Genetics. 2019 Feb;211(2):597-615. PMC6366926, F1

Representation of the engineered mating pathway. Rhodopsin activation was functionally coupled to the expression of a fluorescent reporter protein, mCherry, utilizing the mating-responsive promoter pFUS1. Modifications to the mating pathway included the knockout of negative regulator Sst2, the gene encoding Far1, which halts cell growth in the wild-type mating pathway, and the endogenous mating pathway GPCR Ste2. The chimeric G alpha protein (Gpa1-Gαt) contains the five C-terminal amino acids of the G alpha subunit of human transducin (Gαt).

Candidate Homo sapiens genes, from OCR of the figure and alias matching: FAR1
